Caption: The models of basal ganglia in normal condition, Parkinson's disease and Parkinson's disease with levodopa-induced dyskinesia. (a) The model of basal ganglia in normal condition. Normal dopaminergic input from substantia nigra pars compacta (SNc) influences the motor movement through dopaminergic receptors D1 (direct pathway) and D2 (indirect pathway). Basically, dopaminergic stimulation on D1 receptor facilitates motor movement while stimulation on D2 receptor inhibits motor movement. In addition, hyperdirect pathway may also inhibit motor movement. (b) In Parkinson's disease (PD), loss of dopaminergic input from SNc leads to underactivity of the direct pathway and overactivity of the indirect pathway. Finally, the glutamatergic output from thalamus is reduced and decreases the motor movement. In addition, the role of hyper-direct pathway in PD is still unknown; however, the hyperdirect pathway might increase its activity in PD. (c) After long-term administration of levodopa concomitant with more degree of loss of striatal dopamine, the interconnections within nigrostriatal circuit change in the opposite directions, overactivity of the direct pathway, and underactivity of the indirect pathway produces an excessive motor movement named “levodopa-induced dyskinesia.” In addition, the role of hyperdirect pathway in PD with LID is not exactly known; however, the hyperdirect pathway might decrease the activity in PD with LID stage. PD = Parkinson's disease; LID = levodopa-induced dyskinesia; GPe = Globus pallidus externa; GPi = Globus pallidus interna; SNc = substantia nigra pars compacta; SNr = substantia nigra pars reticulata; STN = Subthalamic nucleus; Green arrow = excitatory output; Red arrow with dashed line = inhibitory output
Paper: Levodopa-induced Dyskinesia: Clinical Features, Pathophysiology, and Medical Management. Sanjay Pandey, et al. Ann Indian Acad Neurol. 2017 Jul-Sep;20(3):190-198. PMC5586110, F2
Pathway figure: The models of basal ganglia in normal condition, Parkinson's disease and Parkinson's disease with levodopa-induced dyskinesia
